L-methionine biosynthesis via salvage pathway in Buchnera aphidicola subsp. Acyrthosiphon pisum (strain Tuc7)

Class: Amino-acid biosynthesis

Sub-pathway: S-methyl-5-thio-alpha-D-ribose 1-phosphate from S-methyl-5'-thioadenosine (hydrolase route)
Step 1 of 2: 5'-methylthioadenosine/S-adenosylhomocysteine nucleosidase, gene mtnN (BUAPTUC7_209), UniProt B8D7B4, EC 3.2.2.9
  S-adenosyl-L-homocysteine + H2O = S-(5-deoxy-D-ribos-5-yl)-L-homocysteine + adenine [RHEA:17805]
  S-methyl-5'-thioadenosine + H2O = 5-(methylsulfanyl)-D-ribose + adenine [RHEA:13617]
  5'-deoxyadenosine + H2O => 5-deoxy-D-ribose + adenine [RHEA:29859]
  Function: Catalyzes the irreversible cleavage of the glycosidic bond in both 5'-methylthioadenosine (MTA) and S-adenosylhomocysteine (SAH/AdoHcy) to adenine and the corresponding thioribose, 5'-methylthioribose and S-ribosylhomocysteine, respectively. Also cleaves 5'-deoxyadenosine, a toxic by-product of radical S-adenosylmethionine (SAM) enzymes, into 5-deoxyribose and adenine. Thus, is required for in vivo function of the radical SAM enzymes biotin synthase and lipoic acid synthase, that are inhibited by 5'-deoxyadenosine accumulation.
  Evidence for the pathway: by sequence model
